klhl24a (ZFIN:ZDB-GENE-061013-572)
GO-CAM causal activity model. Organism: Danio rerio.

Annotated activities:
- klhl24a acts causally upstream of or within heart development [mutant phenotype: PMID 30715372]